Riboflavin biosynthesis in Chlorobaculum parvum (strain DSM 263 / NCIMB 8327) (Chlorobium vibrioforme subsp. thiosulfatophilum)

Class: Cofactor biosynthesis

Sub-pathway: riboflavin from 2-hydroxy-3-oxobutyl phosphate and 5-amino-6-(D-ribitylamino)uracil
Step 1 of 2: 6,7-dimethyl-8-ribityllumazine synthase, gene ribH (Cpar_1913), UniProt B3QL67, EC 2.5.1.78
  (2S)-2-hydroxy-3-oxobutyl phosphate + 5-amino-6-(D-ribitylamino)uracil = 6,7-dimethyl-8-(1-D-ribityl)lumazine + phosphate + 2 H2O + H(+) [RHEA:26152]
  Evidence for the pathway: by sequence model
